Reaction class: C1a-C1a:C2c+*-*+C2c:*-*; C1a-C1b:*-O2b:C2c-C2b; C2c-C2b:C1a-*:C1a+C2y-C1b+C2c; C2x-C2a:C2y-*:C2y-C2y; C2y-C2c:C2x+*-*+C1a:C1x+C2c-C1b+C2b
KEGG reaction class RC01497 (atom-type changes at the reaction centre, the different atoms and the matched atoms)

Substrate-product pairs:
Neoabietadiene / Copalyl diphosphate

Reactions:
Copalyl diphosphate <=> Neoabietadiene + Diphosphate (R06303)

Pathways:
Diterpenoid biosynthesis (rn00904)
Biosynthesis of secondary metabolites (rn01110)

Orthologs:
abietadiene/neoabietadiene/copalyl diphosphate synthase [EC:4.2.3.18 4.2.3.132 5.5.1.12] (K12927)
levopimaradiene/neoabietadiene/copalyl diphosphate synthase [EC:4.2.3.32 4.2.3.132 5.5.1.12] (K19571)
